nylon-6 oligomer degradation (MetaCyc pathway; reactions matched in BKMS-react)

- 6-aminohexanoate-oligomer endohydrolase (EC 3.5.1.117); 6-aminohexanoate-cyclic-dimer hydrolase (EC 3.5.2.12): 1,8-diazacyclotetradecane-2,9-dione + H2O = N-(6-aminohexanoyl)-6-aminohexanoate
   note: natural substrates
   ids: KEGG R03448; MetaCyc 3.5.2.12-RXN; BRENDA BR26103
- 6-aminohexanoate aminotransferase (EC 2.6.1.116); beta-alanine—2-oxoglutarate transaminase (EC 2.6.1.120); 4-aminobutyrate-2-oxoglutarate transaminase (EC 2.6.1.19) [Homo sapiens ABAT; Mus musculus Abat; Saccharomyces cerevisiae S288C UGA1; Escherichia coli K-12 gabT, puuE; Bacillus subtilis subsp. subtilis str. 168 gabT]; alanine transaminase (EC 2.6.1.2) [Homo sapiens GPT, GPT2; Mus musculus Gpt, Gpt2; Saccharomyces cerevisiae S288C ALT1; Escherichia coli K-12 alaA, alaC; Arabidopsis thaliana ALAAT1, ALAAT2, GGAT1, GGAT2]; 5-aminovalerate transaminase (EC 2.6.1.48) [Escherichia coli K-12 gabT]: 6-aminohexanoate + 2-oxoglutarate = 6-oxohexanoate + L-glutamate
   note: natural substrates
   ids: KEGG R05507; MetaCyc R562-RXN; BRENDA BR52922
-  (EC 3.5.2): epsilon-Caprolactam + H2O <=> 6-Aminohexanoate
   note: natural substrates
   ids: KEGG R05356; MetaCyc R561-RXN
- 6-aminohexanoate-oligomer endohydrolase (EC 3.5.1.117): nylon-6 polymer + H2O = nylon-6 linear oligomer
   note: natural substrates, generic, polymer
   ids: MetaCyc RXN-14376
- 6-aminohexanoate-oligomer exohydrolase (EC 3.5.1.46): N-(6-aminohexanoyl)-6-aminohexanoate + H2O = 2 6-aminohexanoate
   note: natural substrates
   ids: KEGG R00059; MetaCyc RXN-3962; BRENDA BR19247
- aldehyde dehydrogenase (NADP+) (EC 1.2.1.4) [Saccharomyces cerevisiae S288C ALD5, ALD6; Escherichia coli K-12 aldB]; 6-oxohexanoate dehydrogenase (EC 1.2.1.63): 6-oxohexanoate + NADP+ + H2O = adipate + NADPH + H+
   note: natural substrates
   ids: KEGG R05099; MetaCyc 6-OXOHEXANOATE-OXIDATION-RXN; BRENDA BR29419
- 6-aminohexanoate-oligomer exohydrolase (EC 3.5.1.46): nylon-6 linear oligomer + H2O = 6-aminohexanoate
   note: natural substrates, generic, polymer
   ids: MetaCyc RXN-14377
Gene names in square brackets are Swiss-Prot proteins with that EC number.